Ibuprofen
organism not stated, Comparative Toxicogenomics Database, MeSH D007052

Ibuprofen results in decreased activity of protein:
- HDC (PMID 6442285)
- PTGS2 (PMID 14510637)

Ibuprofen results in increased expression of protein:
- CXCL8 (PMID 11950021)

Ibuprofen results in decreased activity of:
- FAAH (PMID 12751821)

Ibuprofen binds to protein:
- PPARG (PMID 18946735)

Interactions in context:
- Ibuprofen inhibits the reaction [IL1B results in increased expression of IL6 protein] (PMID 11950021)
- genapol X 080 analog promotes the reaction [Ibuprofen results in decreased activity of PTGS2 protein] (PMID 14510637)
- Ibuprofen inhibits the reaction [SNCA protein binds to SNCA protein] (PMID 18164319)

Effects on cell and tissue processes:
- Ibuprofen inhibits the reaction [8-isoprostaglandin E2 results in increased cell death], in Oligodendroglia, Stem Cells (PMID 15223069)
- [Amphotericin B co-treated with CAT co-treated with Ibuprofen] promotes the reaction [Mitogens results in increased cell population proliferation], in T-Lymphocytes (PMID 10760945)
- Ibuprofen inhibits the reaction [Amphotericin B inhibits the reaction [Mitogens results in increased cell population proliferation]], in T-Lymphocytes (PMID 10760945)
- Ibuprofen results in decreased neutrophil extravasation (PMID 2139234)
- Ibuprofen results in increased regulation of blood pressure, in Cardiovascular System (PMID 2020648)
- Ibuprofen promotes the reaction [AGT protein results in increased vasoconstriction], in Kidney (PMID 10747002)
